Pathway: UDP-4-deoxy-4-formamido-beta-L-arabinose biosynthesis
Organism: Photorhabdus laumondii subsp. laumondii (strain DSM 15139 / CIP 105565 / TT01) (Photorhabdus luminescens subsp. laumondii)

Class: Nucleotide-sugar biosynthesis

Sub-pathway: UDP-4-deoxy-4-formamido-beta-L-arabinose from UDP-alpha-D-glucuronate
Step 1 of 3: Bifunctional polymyxin resistance protein ArnA, gene arnA (plu2658), UniProt Q7N3Q7, EC 2.1.2.13, 1.1.1.305
  UDP-alpha-D-glucuronate + NAD(+) = UDP-beta-L-threo-pentopyranos-4-ulose + CO2 + NADH [RHEA:24702]
  UDP-4-amino-4-deoxy-beta-L-arabinose + (6R)-10-formyltetrahydrofolate = UDP-4-deoxy-4-formamido-beta-L-arabinose + (6S)-5,6,7,8-tetrahydrofolate + H(+) [RHEA:24706]
  Function: Bifunctional enzyme that catalyzes the oxidative decarboxylation of UDP-glucuronic acid (UDP-GlcUA) to UDP-4-keto-arabinose (UDP-Ara4O) and the addition of a formyl group to UDP-4-amino-4-deoxy-L-arabinose (UDP-L-Ara4N) to form UDP-L-4-formamido-arabinose (UDP-L-Ara4FN). The modified arabinose is attached to lipid A and is required for resistance to polymyxin and cationic antimicrobial peptides.
  Evidence for the pathway: by sequence model
Step 2 of 3: UDP-4-amino-4-deoxy-L-arabinose--oxoglutarate aminotransferase, gene arnB (plu2660), UniProt Q7N3Q5, EC 2.6.1.87
  UDP-4-amino-4-deoxy-beta-L-arabinose + 2-oxoglutarate = UDP-beta-L-threo-pentopyranos-4-ulose + L-glutamate [RHEA:24710]
  Cofactors: pyridoxal 5'-phosphate
  Function: Catalyzes the conversion of UDP-4-keto-arabinose (UDP-Ara4O) to UDP-4-amino-4-deoxy-L-arabinose (UDP-L-Ara4N). The modified arabinose is attached to lipid A and is required for resistance to polymyxin and cationic antimicrobial peptides.
  Evidence for the pathway: by sequence model
Step 3 of 3: Bifunctional polymyxin resistance protein ArnA, gene arnA (plu2658), UniProt Q7N3Q7, EC 2.1.2.13, 1.1.1.305
  UDP-alpha-D-glucuronate + NAD(+) = UDP-beta-L-threo-pentopyranos-4-ulose + CO2 + NADH [RHEA:24702]
  UDP-4-amino-4-deoxy-beta-L-arabinose + (6R)-10-formyltetrahydrofolate = UDP-4-deoxy-4-formamido-beta-L-arabinose + (6S)-5,6,7,8-tetrahydrofolate + H(+) [RHEA:24706]
  Evidence for the pathway: by sequence model
